Left side:
- 1,2-dioctanoyl-sn-glycero-3-phospho-(1-D-myo-inositol-4-phosphate) [1,2-dioctanoyl-sn-glycero-3-phospho-(1D-myo-inositol-4-phosphate)(3−)]: CHEBI:85468; formula C25H45O16P2, charge -3; SMILES CCCCCCCC(=O)OC[C@H](COP(=O)([O-])O[C@H]1[C@H](O)[C@@H](O)[C@H](OP(=O)([O-])[O-])[C@@H](O)[C@H]1O)OC(=O)CCCCCCC
- H2O [water]: CHEBI:15377; formula H2O, charge 0; SMILES O
Right side:
- 1,2-dioctanoyl-sn-glycero-3-phospho-(1D-myo-inositol) [1,2-dioctanoyl-sn-glycero-3-phospho-1D-myo-inositol(1−)]: CHEBI:65221; formula C25H46O13P, charge -1; SMILES CCCCCCCC(=O)OC[C@H](COP(=O)([O-])O[C@@H]1[C@H](O)[C@H](O)[C@@H](O)[C@H](O)[C@H]1O)OC(=O)CCCCCCC
- phosphate [hydrogenphosphate]: CHEBI:43474; formula HO4P, charge -2; SMILES O=P([O-])([O-])O
Reaction SMILES (left to right): CCCCCCCC(=O)OC[C@H](COP(=O)([O-])O[C@H]1[C@H](O)[C@@H](O)[C@H](OP(=O)([O-])[O-])[C@@H](O)[C@H]1O)OC(=O)CCCCCCC.[H]O[H]>>CCCCCCCC(=O)OC[C@H](COP(=O)([O-])O[C@@H]1[C@H](O)[C@H](O)[C@@H](O)[C@H](O)[C@H]1O)OC(=O)CCCCCCC.O=P([O-])([O-])O
Status: approved, chemically balanced.

Enzymes curated in Swiss-Prot (8 proteins, 5 organisms):
- Homo sapiens (Human): SYNJ2, Polyphosphatidylinositol phosphatase SYNJ2 (O15056; physiological direction left-to-right; by similarity); SYNJ1, Polyphosphatidylinositol phosphatase SYNJ1 (O43426; physiological direction left-to-right; experimental; PMID:27435091)
- Mycobacterium tuberculosis (strain ATCC 25618 / H37Rv): ptpB, Triple specificity protein phosphatase PtpB (I6WXK4; physiological direction left-to-right; experimental; PMID:17584180, PMID:36227980)
- Rattus norvegicus (Rat): Synj2, Polyphosphatidylinositol phosphatase SYNJ2 (O55207; physiological direction left-to-right; experimental; PMID:38442648); Synj1, Polyphosphatidylinositol phosphatase SYNJ1 (Q62910; physiological direction left-to-right; by similarity)
- Bos taurus (Bovine): SYNJ1, Polyphosphatidylinositol phosphatase SYNJ1 (O18964; physiological direction left-to-right; by similarity)
- Mus musculus (Mouse): Synj1, Polyphosphatidylinositol phosphatase SYNJ1 (Q8CHC4; physiological direction left-to-right; by similarity); Synj2, Polyphosphatidylinositol phosphatase SYNJ2 (Q9D2G5; physiological direction left-to-right; by similarity)

Literature: PMID:17584180, PMID:27435091

These participants make up RHEA:45836: 1,2-dioctanoyl-sn-glycero-3-phospho-(1-D-myo-inositol-4-phosphate) + H2O = 1,2-dioctanoyl-sn-glycero-3-phospho-(1D-myo-inositol) + phosphate
Gene Ontology function: GO:0043812 phosphatidylinositol-4-phosphate phosphatase activity
Specific form of: a 1,2-diacyl-sn-glycero-3-phospho-(1D-myo-inositol 4-phosphate) + H2O = a 1,2-diacyl-sn-glycero-3-phospho-(1D-myo-inositol) + phosphate (RHEA:55652)
